Pathway: D-tagatose 6-phosphate degradation
Organism: Streptococcus pyogenes serotype M18 (strain MGAS8232)

Class: Carbohydrate metabolism

Sub-pathway: D-glyceraldehyde 3-phosphate and glycerone phosphate from D-tagatose 6-phosphate
Step 1 of 2: Tagatose-6-phosphate kinase, gene lacC (spyM18_1989), UniProt Q8NZD9, EC 2.7.1.144
  D-tagatofuranose 6-phosphate + ATP = D-tagatofuranose 1,6-bisphosphate + ADP + H(+) [RHEA:12420]
  Evidence for the pathway: by sequence model
Step 2 of 2: Tagatose 1,6-diphosphate aldolase 1, gene lacD1 (spyM18_1714), UniProt P63704, EC 4.1.2.40
  D-tagatofuranose 1,6-bisphosphate = D-glyceraldehyde 3-phosphate + dihydroxyacetone phosphate [RHEA:22948]
Step 2 of 2: Tagatose 1,6-diphosphate aldolase 2, gene lacD2 (spyM18_1987), UniProt P63706, EC 4.1.2.40
  D-tagatofuranose 1,6-bisphosphate = D-glyceraldehyde 3-phosphate + dihydroxyacetone phosphate [RHEA:22948]
